Candidate Homo sapiens genes, from OCR of the figure and alias matching: CYP11A1, CYP2R1, CYP27A1, CYP24A1, CYP3A4, CYP27B1, PTH, VDR, CDK1, AHR
Candidate Mus musculus genes, from OCR of the figure and alias matching: Cyp11a1, Cyp2r1, Cyp27a1, Cyp24a1, Cyp27b1, Pth, Vdr, oh, da, Ds, Cdk1, Myc, Ahr

Caption: Vitamin D3 metabolism and biological functions. In the canonical pathway, vitamin D3 can be hydroxylated by CYP27A1/CYP2R1 and CYP27B1 to form 25(OH)D3, and is then further hydroxylated to the active form 1,25(OH)2D3. 1,25(OH)2D3 can bind with VDR/RXR and translocate to the cell nucleus, where it binds to VDRE to regulate the transcription of target genes. Besides, 1,25(OH)2D3 may bind with a membrane-associated receptor to mediate non-genomic actions. In the non-canonical pathway, 7-DHC and vitamin D3 are first hydroxylated by CYP11A1 and further hydroxylated by various cytochrome enzymes including CYP24A1, CYP27A1, CYP27B1, CYP2R1, CYP3A4, and CYP11A1 to form dihydroxy or trihydroxy metabolites. These bioactive metabolites selectively act on not only VDR, but also on alternative nuclear receptors such as AHR, RORs or LXRs and binds to AHREs, ROREs or LXREs to regulate the transcription of target genes. UVB, ultraviolet B; 7DHC, 7-dehydrocholesterol; VDBP, vitamin D-binding protein; PTH, parathyroid hormone; VDR, vitamin D receptor; RXR, retinoid X receptor; VDREs, VDR response elements; CDK1, cyclin dependent kinase 1; AHR, aryl hydrocarbon receptor; RORs, retinoic acid orphan receptors; LXRs, liver X receptors; AHREs, AHR response elements; ROREs, ROR response elements; LXREs, LXR response elements.
Paper: Vitamin D: A Potential Star for Treating Chronic Pancreatitis. Meifang Zheng, et al. Front Pharmacol. 2022;13:902639. PMC9207250, F2
Pathway figure: Vitamin D: A Potential Star for Treating Chronic Pancreatitis
